MNXR116407: RXN-10608.c

Reaction: UDP (MNXM1102128) + L-thyroxine acyl beta-D-glucuronide (MNXM18962) + H(+) (MNXM1) = UDP-alpha-D-glucuronate (MNXM1104890) + L-thyroxine (MNXM726865)
Mass and charge balanced.
Compounds:
- UDP (MNXM1102128; chebi:58223), C9H11N2O12P2, charge -3, SMILES O=C1C=CN([C@@H]2O[C@H](COP(=O)([O-])OP(=O)([O-])[O-])[C@@H](O)[C@H]2O)C(=O)N1
- L-thyroxine acyl beta-D-glucuronide (MNXM18962; metacycM:CPD-11401), C21H18I4NO10, charge -1, SMILES N[C@@H](CC1=CC(I)=C(OC2=CC(I)=C(O)C(I)=C2)C(I)=C1)C(=O)O[C@@H]1O[C@H](C(=O)[O-])[C@@H](O)[C@H](O)[C@H]1O
- H(+) (MNXM1; mnx:PROTON), H, charge 1, SMILES [H+]
- UDP-alpha-D-glucuronate (MNXM1104890; chebi:58052), C15H19N2O18P2, charge -3, SMILES O=C1C=CN([C@@H]2O[C@H](COP(=O)([O-])OP(=O)([O-])O[C@H]3O[C@H](C(=O)[O-])[C@@H](O)[C@H](O)[C@H]3O)[C@@H](O)[C@H]2O)C(=O)N1
- L-thyroxine (MNXM726865; chebi:58448), C15H11I4NO4, charge 0, SMILES [NH3+][C@@H](CC1=CC(I)=C(OC2=CC(I)=C(O)C(I)=C2)C(I)=C1)C(=O)[O-]
EC numbers: 2.4.1.17 (glucuronosyltransferase)

The same reaction in each source database:
- MetaCyc RXN-10608: UDP-alpha-D-glucuronate + L-thyroxine => L-thyroxine acyl beta-D-glucuronide + UDP + H+
- ModelSEED rxn20966 (RXN-10608.c): H+ + UDPglucuronate + 3,3',5,5'-tetraiodo-L-thyronine = UDP + L-thyroxine acyl beta-D-glucuronide
